Pathway figure: Showing the TRAIL signalling pathway
Paper: Role of nanotechnology and gene delivery systems in TRAIL-based therapies. George E Naoum, et al. Ecancermedicalscience. 2016;10:660. PMC4990059, F1
Candidate Homo sapiens genes, from OCR of the figure and alias matching: TNFSF10, TNFRSF10B, TNFRSF10A, DEFB1, CFLAR, FIRRM, TRAF1, TRAF2, TRAF3, TRAF4, TRAF5, TRAF6, TRAF7, BID, PIK3CA, PIK3CB, PIK3CD, PIK3CG, PIK3R3, PIK3R4, PIK3R5, PIK3R6, PIK3R1, PIK3R2, DIABLO, ALPI, ALPP, CD47, IAPP, MAGT1, APAF1

Caption: Showing the TRAIL signalling pathway. On the right Figure(1A), the apoptotic pathway induced by TRAIL and to the left Figure (1B), the resistance to TRAIL induced apoptosis. Binding of TRAIL and trimerisation of TRAIL death receptors leads to recruitment of FADD, an adaptor molecule that is capable of caspase-8 recruitment and activation. Apoptosis is either induced through direct caspase-8-mediated caspase-3 activation or through an amplification loop involving the mitochondria and the cleavage of the BH3-only protein Bid by caspase-8, cFLIP interferes with the generation of active caspase-8, attenuating the role of DISC.
